Candidate Homo sapiens genes, from OCR of the figure and alias matching: ASIC3, ASIC1, ATR, ATM, SIRT1, CDK2, MTOR, CDK6, CDK4

Caption: Activation of the p38 MAPK-mediated senescence pathway can occur because of pH changes or stimulation of ASIC1 or ASIC3, which initiates the ATM/ATR pathway. Telemere uncapping and DNA damage can also directly initiate hypophosphorylation through the activation of the ATM/ATR pathway or activation of the p53-p21-Rb signalling pathway via CHK1/CHK2, resulting in cell cycle arrest. Cell cycle arrest can be caused by a lack of nutrients, mechanical stress, ROS, and other factors that activate the p38-MAPK and NF-kB signalling pathways, which in turn activate the p16-Rb signalling pathway to initiate hypophosphorylation. Additionally, pizeo-1 mediates a decrease in Ca2 + concentration, which initiates ER stress and induces cells to secrete SASP, thereby causing cell cycle arrest. Inflammatory storms can also cause cell cycle arrest through the Wnt–β-catenin pathway, which is mediated by pro-inflammatory factors such as IL-1β and IL-18. The cell cycle arrest described above mediates disc cell senescence
Paper: Exploration and breakthrough in the mode of intervertebral disc cell death may lead to significant advances in treatments for intervertebral disc degeneration. Heng Chen, et al. J Orthop Surg Res. 2024;19(NA). PMC11619685, F4
Pathway figure: Activation of the p38 MAPK-mediated senescence pathway can occur because of pH changes or stimulation of ASIC1 or ASIC3, which initiates the ATM/ATR pathway
